A mathematical model

Component Parameters
  values: R_T = 20000, K_1 = 5 micromolar, K_2 = 100 micromolar, k_r = 0.000175 per second, k_p = 0.03 per second, k_e = 0.006 per second, xi = 0.85, G_T = 100000, k_deg = 1.25 per second, k_a = 0.017 per second, k_d = 0.15 per second, PIP_2_T = 5e+07, r_r = 10 per second, delta = 0.001238, K_c = 0.4 micromolar, alpha = 2.781e-05 per second, N_a = 6.02252e+17 per micromole, v = 5e-13 litre, epsilon_r = 0.185, d_1 = 0.13 micromolar, d_2 = 1.05 micromolar, d_3 = 0.943 micromolar, d_5 = 0.0823 micromolar, a_2 = 0.2 per micromolar per second, B_e = 150 micromolar, K_e = 10 micromolar, B_ER = 120000 micromolar, K_ER = 1200 micromolar, B_x = 50 micromolar, K_x = 0.2 micromolar, k_3 = 0.4 micromolar, eta_1 = 575 per second, eta_2 = 5.2 per second, eta_3 = 45 flux, C_T = 67 micromolar
Component ligand
  values: L = 1000 micromolar
Component RS
  values: RS = 17000
  d(RS)/dtime = k_r * R_T - (k_r + k_p * L / (K_1 + L)) * RS - k_r * RS_p
Component RS_p
  values: RS_p = 0
  d(RS_p)/dtime = L * (k_p * RS / (K_1 + L) - k_e * RS_p / (K_2 + L))
Component G_GTP
  values: G = 0
  d(G)/dtime = k_a * (delta + rho_r) * (G_T - G) - k_d * G
Component IP_3
  values: IP_3 = 0.01 micromolar
  d(IP_3)/dtime = r_h * PIP_2 / (N_a * v) - k_deg * IP_3
Component PIP_2
  values: PIP_2 = 4.9997e+07
  d(PIP_2)/dtime = (-(r_h + r_r)) * PIP_2 - r_r * N_a * v * IP_3 + r_r * PIP_2_T
Component r_h
  r_h = alpha * C / (K_c + C) * G
Component rho_r
  rho_r = L * RS / (xi * R_T * (K_1 + L))
Component C
  values: C = 0.0961 micromolar
  d(C)/dtime = beta * (epsilon_r * (eta_1 * m_infinit^3 * h^3 + eta_2) * (C_ER - C) - eta_3 * C^2 / (k_3^2 + C^2))
Component h
  values: h = 0.6155
  d(h)/dtime = (h_infinit - h) / tau_h
Component tau_h
  tau_h = (a_2 * (zeta + C))^(-1)
Component h_infinit
  h_infinit = zeta / (zeta + C)
Component zeta
  zeta = d_2 * (IP_3 + d_1) / (IP_3 + d_3)
Component m_infinit
  m_infinit = IP_3 / (d_1 + IP_3) * C / (d_5 + C)
Component beta
  beta = (1 + K_e * B_e / (K_e + C)^2 + K_x * B_x / (K_x + C)^2)^(-1)
Component gamma
  gamma = (1 + B_e / (K_e + C) + B_x / (K_x + C))^(-1)
Component C_ER
  C_ER = K_ER / (B_ER * epsilon_r) * (C_T - C / gamma)
Component RS_E
  RS_E = k_r * (1 + k_p / k_e * (K_2 + L) / (K_1 + L)) / (k_r + k_p * L / (K_1 + L) + k_r * k_p / k_e * (K_2 + L) / (K_1 + L)) * xi * R_T + (1 - xi) * R_T

This is Model Status (CellML model, repository ModelEngineering/ExplorerSB).

Publication: PMID 12782119

This CellML model is the model which was used to produce the original results in the paper. The units have been checked and are consistent and this model is known to be valid CellML.
ABSTRACT: A mathematical account is given of the processes governing the time courses of calcium ions (Ca2+), inositol 1,4,5-trisphosphate (IP(3)) and phosphatidylinositol 4,5-bisphosphate (PIP(2)) in single cells following the application of external agonist to metabotropic receptors. A model is constructed that incorporates the regulation of metabotropic receptor activity, the G-protein cascade and the Ca2+ dynamics in the cytosol. It is subsequently used to reproduce observations on the extent of desensitization and sequestration of the P(2)Y(2) receptor following its activation by uridine triphosphate (UTP). The theory predicts the dependence on agonist concentration of the change in the number of receptors in the membrane as well as the time course of disappearance of receptors from the plasmalemma, upon exposure to agonist. In addition, the extent of activation and desensitization of the receptor, using the calcium transients in cells initiated by exposure to agonist, is also predicted. Model predictions show the significance of membrane PIP(2) depletion and resupply on the time course of IP(3) and Ca2+ levels. Results of the modelling also reveal the importance of receptor recycling and PIP(2) resupply for maintaining Ca2+ and IP(3) levels during sustained application of agonist.
The original paper is cited below:
Metabotropic receptor activation, desensitization and sequestration-I: modelling calcium and inositol 1,4,5-trisphosphate dynamics following receptor activation. G.Lemon, W.G. Gibson and M.R. Bennett, 2003, Journal of Theoretical Biology, 223, 93-111. PubMed ID: 12782119